Celecoxib
Cavia, Comparative Toxicogenomics Database, MeSH D000068579

Effects on cell and tissue processes:
- 1-(4-chlorobenzoyl)-5-methoxy-2-1H-indole-3-acetic acid 3-(nitrooxymethyl)phenyl ester inhibits the reaction [Celecoxib results in increased apoptotic process], in Gastric Mucosa, Cells, Cultured (PMID 16187199)
- Celecoxib results in increased apoptotic process, in Gastric Mucosa, Cells, Cultured (PMID 16187199, 20190399)
